# PLK1
Type: protein
Organism: Homo sapiens
Identifier: P53350
Protein name: Serine/threonine-protein kinase PLK1

Curated causal relations that act on it:
- BUB1 (Mitotic checkpoint serine/threonine-protein kinase BUB1) up-regulates PLK1 by binding; regulator modified by phosphorylation:Thr609.
  Evidence (PMID 16760428; Homo sapiens, HeLa cell): The plk1-bub1 interaction requires the polo-box domain (pbd) of plk1 and is enhanced by cyclin-dependent kinase 1 (cdk1)-mediated phosphorylation of bub1 at t609
- CDK1 (Cyclin-dependent kinase 1) up-regulates the activity of PLK1 by binding.
  Evidence (PMID 26259146; Homo sapiens): Moreover, CDK1 phosphorylates RSF1 at Ser1375, and this phosphorylation is necessary for PLK1 recruitment. Subsequently, PLK1 phosphorylates RSF1 at Ser1359, stabilizing PLK1 deposition.
- DCTN6 (Dynactin subunit 6) up-regulates the activity of PLK1 by binding; regulator modified by phosphorylation:Thr186.
  Evidence (PMID 23455152; Chlorocebus aethiops, COS cell): Here, we show that the p27/p25 heterodimer undergoes mitotic phosphorylation by cyclin‐dependent kinase 1 (Cdk1) at a single site, p27 Thr186, to generate an anchoring site for polo‐like kinase 1 (Plk1) at kinetochores.
- FMNL2 (Formin-like protein 2) up-regulates the activity of PLK1 by binding.
  Evidence (PMID 19386263; Homo sapiens, HeLa cell): Phosphorylation of hCenexin1 at S796 is critical for the hCenexin1-Plk1 interaction.Here we show that a splice variant of hODF2 called hCenexin1, but not hODF2 itself, efficiently localizes to somatic centrosomes via a variant-specific C-terminal extension and recruits Plk1 through a Cdc2-dependent phospho-S796 motif within the extension. This interaction and Plk1 activity were important for proper recruitment of pericentrin and gamma-tubulin, and, ultimately, for formation of normal bipolar spindles.
- HASPIN (Serine/threonine-protein kinase haspin) up-regulates the activity of PLK1 by binding.
  Evidence (PMID 24413556; Homo sapiens, HeLa cell): Phosphorylation by Cyclin B-Cdk1 allows Haspin to bind Plk1-PBD. Phosphorylation of Haspin at T128 and Plk1 target sites is required for full H3T3ph generation and normal Aurora B localization in mitosis.
- WAC (WW domain-containing adapter protein with coiled-coil) up-regulates the activity of PLK1 by binding.
  Evidence (PMID 30021153; Homo sapiens, HeLa cell): Here, we report that the activation of Plk1 requires WAC, a WW domain-containing adaptor protein with a coiled-coil region that predominantly localizes to the nucleus in interphase. Cyclin-dependent kinase 1 (Cdk1) phosphorylates WAC, priming its direct interaction with the polo-box domain of Plk1.
- ABL1 (Tyrosine-protein kinase ABL1) up-regulates the activity of PLK1 by phosphorylation at Tyr425 (SDKYGLGyQLCDNSV).
  Evidence (PMID 27899378; Homo sapiens): C-ABL can directly phosphorylate PLK1 and activate PLK1.   The above results indicate that c-ABL–mediated PLK1 Y425 phosphorylation regulates PLK1 ubiquitination and stability.
- AURKA (Aurora kinase A) up-regulates PLK1 by phosphorylation at Thr210 (YDGERKKtLCGTPNY).
  Evidence (PMID 18615013; Homo sapiens): We find that aurora a (aurka) can directly phosphorylate plk1 on thr 210;activation of plk1 requires phosphorylation of a conserved threonine residue (thr 210).
- AURKB (Aurora kinase B) up-regulates the activity of PLK1 by phosphorylation at Thr210 (YDGERKKtLCGTPNY).
  Evidence (PMID 26206521; Homo sapiens): Aurora B phosphorylates PLK1 on Thr210 to activate its kinase activity at the kinetochores during mitosis. Thus, we conclude that Aurora B indirectly promotes the phosphorylation of MCAK on Ser715 at the kinetochores through phosphorylation of PLK1 at Thr210 and its ensuing activation.
- BORA (Protein aurora borealis) up-regulates PLK1 by phosphorylation.
  Evidence (PMID 18615013; Homo sapiens): Bora/aurora-a-dependent phosphorylation is a prerequisite for plk1 to promote mitotic entry after a checkpoint-dependent arrest.
- CDK2 (Cyclin-dependent kinase 2) up-regulates the activity of PLK1 by phosphorylation at Thr210 (YDGERKKtLCGTPNY).
  Evidence (PMID 33402344; Homo sapiens): Thus, CycA2-CDK2 can stimulate phosphorylation of PLK1 T210 in vitro and the interactions required for CycA2-mediated PLK1 T210 phosphorylation are detected in the cytoplasm, but not in the nucleus. We find that Cyclin A2-CDK2 can activate the mitotic kinase PLK1 through phosphorylation of Bora, and that only cytoplasmic Cyclin A2 interacts with Bora and PLK1.
- CHEK1 (Serine/threonine-protein kinase Chk1) up-regulates the activity of PLK1 by phosphorylation at Thr210 (YDGERKKtLCGTPNY), Ser137 (LELCRRRsLLELHKR).
  Evidence (PMID 34197606; Homo sapiens): These results suggest that both PLK1 S137 and T210 sites can be phosphorylated in vitro by CHK1, but that S137 is the major site. We reason that PARG and CHK1 inhibitors should also cause synthetic lethality : PARG inhibition sustains PLK1 inhibition at the PAR forest , while CHK1 inhibition blocks PLK1 reactivation and RAD51 phosphorylation at S14 and T309 .
- MAP3K8 (Mitogen-activated protein kinase kinase kinase 8) up-regulates PLK1 by phosphorylation at Thr210 (YDGERKKtLCGTPNY).
  Evidence (PMID 12207013; Homo sapiens, HeLa cell): Xplkk1 phosphorylates and activates mammalian plk / xplkk1 phosphorylates thr-210
- MAPKAPK2 (MAP kinase-activated protein kinase 2) up-regulates PLK1 by phosphorylation at Ser326 (LTIPPRFsIAPSSLD).
  Evidence (PMID 18695677; Homo sapiens): Here, we have identified mk2 as a major plk1 kinase toward ser326, whose phosphorylation is critical to recruit ?-Tubulin to centrosomes and subsequent establishment of functional bipolar spindles. To our knowledge, this is the first direct evidence to demonstrate that the essential function of plk1 in centrosome maturation and bipolar spindle formation is controlled by its upstream kinase.
- PAK1 (Serine/threonine-protein kinase PAK 1) up-regulates PLK1 by phosphorylation at Ser49 (EVLVDPRsRRRYVRG).
  Evidence (PMID 18427546; Homo sapiens): We show here that pak1 is required for cell proliferation, mitotic progression and plk1 activity in hela cells. phosphorylation of plk1 on ser 49 is important for metaphase-associated events.
- PDPK1 (3-phosphoinositide-dependent protein kinase 1) up-regulates the activity of PLK1 by phosphorylation.
  Evidence (PMID 23887393; Homo sapiens, HEK-293 cell, colorectal adenocarcinoma cell line): Here, we report that PDK1 directly induces phosphorylation of Polo-like kinase 1 (PLK1), which in turn induces MYC phosphorylation and protein accumulation. We show that PDK1-PLK1-MYC signaling is critical for cancer cell growth and survival, and small-molecule inhibition of PDK1/PLK1 provides an effective approach for therapeutic targeting of MYC dependency
- PRKDC (DNA-dependent protein kinase catalytic subunit) up-regulates the activity of PLK1 by phosphorylation.
  Evidence (PMID 25925375; Homo sapiens): DNA-PKcs Promotes Plk1 Activation. Further analysis revealed that DNA-PKcs could directly phosphorylate the C-terminal PBD domain of Plk1 (lane 8).
- STAT3 (Signal transducer and activator of transcription 3) increases the expression of PLK1 by transcriptional regulation.
  Evidence (PMID 22108192): Stat3 directly activated transcription of PLK1 in esophageal cancer cells and mouse embryonic fibroblast cell NIH3T3.
- EVI5 (Ecotropic viral integration site 5 protein homolog) down-regulates PLK1 (indirect).
  Evidence (PMID 16439210; Homo sapiens): Evi5 antagonizes scf(betatrcp)-dependent emi1 ubiquitination and destruction by binding to a site adjacent to emi1's dsgxxs degron and blocking both degron phosphorylation by polo-like kinases and subsequent betatrcp binding.
- CEP76 (Centrosomal protein of 76 kDa) down-regulates the activity of PLK1 by binding.
  Evidence (PMID 27065329; Homo sapiens, U2-OS cell): Here, we found that centrosomal protein of 76 kDa (Cep76), previously shown to restrain centriole amplification, interacts with cyclin-dependent kinase 2 (CDK2) and is a bona fide substrate of this kinase. Cep76 is preferentially phosphorylated by cyclin A/CDK2 at a single site S83, and this event is crucial to suppress centriole amplification in S phase. Mechanistically, Cep76 phosphorylation inhibits activation of polo-like kinase 1 (Plk1), thereby blocking premature centriole disengagement and subsequent amplification.
- KLHL22 (Kelch-like protein 22) down-regulates the activity of PLK1 by binding.
  Evidence (PMID 23455478; in vitro): Here, we identify PLK1 as a target of the cullin 3 (CUL3)-based E3 ubiquitin ligase, containing the BTB adaptor KLHL22, which regulates chromosome alignment and PLK1 kinetochore localization but not PLK1 stability. In the absence of KLHL22, PLK1 accumulates on kinetochores, resulting in activation of the spindle assembly checkpoint (SAC). CUL3-KLHL22 ubiquitylates Lys 492, located within the PBD, leading to PLK1 dissociation from kinetochore phosphoreceptors.
- 4-{[(7R)-8-cyclopentyl-7-ethyl-5-methyl-6-oxo-5,6,7,8-tetrahydropteridin-2-yl]amino}-3-methoxy-N-(1-methylpiperidin-4-yl)benzamide (chemical) down-regulates PLK1 by chemical inhibition.
  Evidence (Other; Homo sapiens; Selleck)
- 4-{[(7R)-8-cyclopentyl-7-ethyl-5-methyl-6-oxo-5,6,7,8-tetrahydropteridin-2-yl]amino}-3-methoxy-N-(1-methylpiperidin-4-yl)benzamide (chemical) down-regulates the activity of PLK1 by chemical inhibition.
  Evidence (PMID 22037378; in vitro): Our data set represents the most detailed comprehensive assessment of the reactivity of known and clinical kinase inhibitors across the kinome published to date.   The data also show that for at least 15 of the 27 kinases that are the primary, intended targets for the compounds tested and that are represented in the assay panel, selective inhibitors, as assessed by both absolute selectivity across the kinome and selectivity relative to the primary target, are among the 72 tested here.
- 5-[6-[(4-methyl-1-piperazinyl)methyl]-1-benzimidazolyl]-3-[(1R)-1-[2-(trifluoromethyl)phenyl]ethoxy]-2-thiophenecarboxamide (chemical) down-regulates the activity of PLK1 by chemical inhibition.
  Evidence (PMID 22037378; in vitro): Our data set represents the most detailed comprehensive assessment of the reactivity of known and clinical kinase inhibitors across the kinome published to date.   The data also show that for at least 15 of the 27 kinases that are the primary, intended targets for the compounds tested and that are represented in the assay panel, selective inhibitors, as assessed by both absolute selectivity across the kinome and selectivity relative to the primary target, are among the 72 tested here.
- 5-[6-[(4-methyl-1-piperazinyl)methyl]-1-benzimidazolyl]-3-[(1R)-1-[2-(trifluoromethyl)phenyl]ethoxy]-2-thiophenecarboxamide (chemical) down-regulates PLK1 by chemical inhibition.
  Evidence (Other; Homo sapiens; Selleck)
- BI 2536 (chemical) down-regulates the activity of PLK1 by chemical inhibition.
  Evidence (PMID 22037378; in vitro): Our data set represents the most detailed comprehensive assessment of the reactivity of known and clinical kinase inhibitors across the kinome published to date.   The data also show that for at least 15 of the 27 kinases that are the primary, intended targets for the compounds tested and that are represented in the assay panel, selective inhibitors, as assessed by both absolute selectivity across the kinome and selectivity relative to the primary target, are among the 72 tested here.
- N-(4-methoxyphenyl)sulfonyl-N-[2-[2-(1-oxido-4-pyridin-1-iumyl)ethenyl]phenyl]acetamide (chemical) down-regulates PLK1 by chemical inhibition.
  Evidence (Other; Homo sapiens; Selleck)
- Rigosertib sodium (chemical) down-regulates PLK1 by chemical inhibition.
  Evidence (Other; Homo sapiens; Selleck)
- TAK-960 (chemical) down-regulates PLK1 by chemical inhibition.
  Evidence (Other; Homo sapiens; Selleck)
- Volasertib (chemical) down-regulates PLK1 by chemical inhibition.
  Evidence (Other; Homo sapiens; Selleck)
- PPP4C (Serine/threonine-protein phosphatase 4 catalytic subunit) down-regulates the activity of PLK1 by dephosphorylation at Ser137 (LELCRRRsLLELHKR).
  Evidence (PMID 35546066; Homo sapiens): PPP4C dephosphorylated PLK1 at the S137 site, negatively regulating its activity in the DSB response in early embryonic cells.
- Cullin 3-RBX1-Skp1 (complex: RBX1, SKP1, CUL3) down-regulates the activity of PLK1 by monoubiquitination at Lys492 (YMSEHLLkAGANITP).
  Evidence (PMID 23455478; in vitro): Here, we identify PLK1 as a target of the cullin 3 (CUL3)-based E3 ubiquitin ligase, containing the BTB adaptor KLHL22, which regulates chromosome alignment and PLK1 kinetochore localization but not PLK1 stability. In the absence of KLHL22, PLK1 accumulates on kinetochores, resulting in activation of the spindle assembly checkpoint (SAC). CUL3-KLHL22 ubiquitylates Lys 492, located within the PBD, leading to PLK1 dissociation from kinetochore phosphoreceptors.
- ATM (Serine-protein kinase ATM) down-regulates the activity of PLK1 by phosphorylation.
  Evidence (PMID 20042274; Homo sapiens): Indeed Chk2 mediates the degradation of Cdc25A to activate the S-phase checkpoint [5–7,18] , whereas ATM phosphorylates and inactivates Plk1, consolidating the delay in the entry into M phase [5–19] . Indeed Chk2 mediates the degradation of Cdc25A to activate the S-phase checkpoint [5-7,18], whereas ATM phosphorylates and inactivates Plk1, consolidating the delay in the entry into M phase [5-19].
- CHEK1 (Serine/threonine-protein kinase Chk1) down-regulates the activity of PLK1 by phosphorylation at Ser529 (ILHLSNGsVQINFFQ), Thr539 (INFFQDHtKLILCPL).
  Evidence (PMID 37596441; Homo sapiens, HeLa cell): Chk1 directly phosphorylates Plk1 to disturb its interaction with Sgo1.
- PIM1 (Serine/threonine-protein kinase pim-1) down-regulates the activity of PLK1 by phosphorylation at Thr210 (YDGERKKtLCGTPNY).
  Evidence (PMID 24771642; Homo sapiens): This data strongly indicates that Pim1 phosphorylates PLK1 at threonine 210, a site previously reported to be phosphorylated by aurora A kinase during mitosis.
- CHFR (E3 ubiquitin-protein ligase CHFR) destabilizes PLK1 by polyubiquitination.
  Evidence (PMID 17442268; Homo sapiens): Chfr, a mitotic stress checkpoint, plays an important role in cell cycle progression, tumor suppression and the processes that require the E3 ubiquitin ligase activity mediated by the RING finger domain. Chfr stimulates the formation of polyubiquitin chains by ub-conjugating enzymes, and induces the proteasome-dependent degradation of a number of cellular proteins including Plk1 and Aurora A.
- STUB1 (E3 ubiquitin-protein ligase CHIP) destabilizes PLK1 by ubiquitination.
  Evidence (PMID 27390342; Homo sapiens): As indicated in xref , all three Plk1 fragments were ubiquitinated by CHIP, suggesting that CHIP targets multiple sites of Plk1 for ubiquitination. Mechanistically, CHIP mediated degradation of AR and Plk1 leads to enhanced efficacy of HSP90 inhibitors.